RHEA:14601: lysine 2-monooxygenase

Enzyme classification: EC 1.13.12.2, lysine 2-monooxygenase
Equation: L-lysine + O2 = 5-aminopentanamide + CO2 + H2O
Left side:
- L-lysine [L-lysinium(1+)]: CHEBI:32551; formula C6H15N2O2, charge 1; SMILES [NH3+]CCCC[C@H]([NH3+])C(=O)[O-]
- O2 [dioxygen]: CHEBI:15379; formula O2, charge 0; SMILES O=O
Right side:
- 5-aminopentanamide [5-ammoniopentanamide]: CHEBI:58382; formula C5H13N2O, charge 1; SMILES NC(=O)CCCC[NH3+]
- CO2 [carbon dioxide]: CHEBI:16526; formula CO2, charge 0; SMILES O=C=O
- H2O [water]: CHEBI:15377; formula H2O, charge 0; SMILES O
Reaction SMILES (left to right): [NH3+]CCCC[C@H]([NH3+])C(=O)[O-].O=O>>NC(=O)CCCC[NH3+].O=C=O.[H]O[H]
Status: approved, chemically balanced.
Gene Ontology function: GO:0050067 L-lysine 2-monooxygenase activity
Cross-references: MetaCyc LYSINE-2-MONOOXYGENASE-RXN; KEGG R00449

Enzymes curated in Swiss-Prot (2 proteins, 2 organisms):
- Pseudomonas putida (strain ATCC 47054 / DSM 6125 / CFBP 8728 / NCIMB 11950 / KT2440): davB, L-lysine monooxygenase (Q88QV1; physiological direction left-to-right; experimental; PMID:25012259)
- Pseudomonas sp. (strain AIU 813): laao, L-amino acid oxidase/monooxygenase (W6JQJ6; physiological direction left-to-right; experimental; PMID:24693490, PMID:29511608)

Literature: PMID:4624115, PMID:5772467
